MNXR177380: RXN-9037.c

Reaction: UDP (MNXM1102128) + Soyasapogenol-B-Monoglucosides (MNXM21809) = UDP-alpha-D-glucose (MNXM1364019) + soyasapogenol B (MNXM731989)
Not balanced or not checked.
Compounds:
- UDP (MNXM1102128; chebi:58223), C9H11N2O12P2, charge -3, SMILES O=C1C=CN([C@@H]2O[C@H](COP(=O)([O-])OP(=O)([O-])[O-])[C@@H](O)[C@H]2O)C(=O)N1
- Soyasapogenol-B-Monoglucosides (MNXM21809; seedM:cpd28185), C6H11O6*, charge 0, SMILES [*]OC1O[C@H](CO)[C@@H](O)[C@H](O)[C@H]1O
- UDP-alpha-D-glucose (MNXM1364019; chebi:58885), C15H22N2O17P2, charge -2, SMILES O=C1C=CN([C@@H]2O[C@H](COP(=O)([O-])OP(=O)([O-])O[C@H]3O[C@H](CO)[C@@H](O)[C@H](O)[C@H]3O)[C@@H](O)[C@H]2O)C(=O)N1
- soyasapogenol B (MNXM731989; chebi:9209), C30H50O3, charge 0, SMILES CC1(C)C[C@@H](O)[C@]2(C)CC[C@]3(C)C(=CC[C@@H]4[C@@]5(C)CC[C@H](O)[C@](C)(CO)[C@@H]5CC[C@]43C)[C@@H]2C1
EC numbers: 2.4.1.-

The same reaction in each source database:
- ModelSEED rxn25320 (RXN-9037.c): Soyasapogenol B + UDP-GLUCOSE = UDP + Soyasapogenol-B-Monoglucosides
